OR52N5 (Homo sapiens): relations recorded in Comparative Toxicogenomics Database
This database curates links between chemicals and genes. Its gene-to-gene pairs are inferred by rule, often only because both genes are linked to the same chemical, so the cited papers may not show a direct effect.

OR52N5 is affected by CGP 52608 [PMID 28238834]; aflatoxin B1 [PMID 27153756]; benzo[a]pyrene [PMID 22316170, 27901495].
OR52N5 is in a complex with RORA.